MNXR108056: corticosterone,reduced-adrenal-ferredoxin:oxygen oxidoreductase (18-hydroxylating)

Reaction: 2 an oxidized adrenodoxin + 18-hydroxycorticosterone + H2O = 2 H(+) + corticosterone + O2 + 2 a reduced  adrenodoxin
Mass and charge balanced.
EC numbers: 1.14.15.4 (steroid 11beta-monooxygenase); 1.14.15.5 (corticosterone 18-monooxygenase)

The same reaction in each source database:
- KEGG R03262 (corticosterone,reduced-adrenal-ferredoxin:oxygen oxidoreductase (18-hydroxylating)): Corticosterone + 2 Reduced adrenal ferredoxin + Oxygen + 2 H+ <=> 18-Hydroxycorticosterone + 2 Oxidized adrenal ferredoxin + H2O
- MetaCyc RXN66-360: corticosterone + dioxygen + 2 a reduced  adrenodoxin + 2 H+ => 18-hydroxycorticosterone + H2O + 2 an oxidized adrenodoxin
